One subsystem of iCstr1054FB23 (BioModels MODEL2304270001), a genome-scale metabolic model of Corynebacterium striatum: 507 reactions and 414 genes (part 3 of 3).

349. 3,4-Dihydroxy-2-butanone-4-phosphate synthase, EC 4.1.99.12
   D-Ribulose 5-phosphate -> 3,4-dihydroxy-2-butanone 4-phosphate + Formate + H+  (default)

350. Riboflavin synthase, EC 2.5.1.78, 2.5.1.9
   4-(1-D-Ribitylamino)-5-aminouracil + 3,4-dihydroxy-2-butanone 4-phosphate -> 6,7-Dimethyl-8-(1-D-ribityl)lumazine + 2 H2O + Phosphate + H+  (default)
   Genes: I6I11_02160

351. Riboflavin synthase, EC 2.5.1.9
   2 6,7-Dimethyl-8-(1-D-ribityl)lumazine + 2 H+ -> 4-(1-D-Ribitylamino)-5-aminouracil + Riboflavin  (default)
   Genes: I6I11_02150

352. Riboflavin kinase, EC 2.7.1.26
   ATP + Riboflavin + H+ -> ADP + FMN C17H19N4O9P  (default)
   Genes: I6I11_03985

353. Acid phosphatase (FMN), EC 3.1.3.102, 3.1.3.2
   FMN C17H19N4O9P + H2O -> Phosphate + Riboflavin + 2 H+  (default)
   Genes: I6I11_05090 or I6I11_00285

354. FMN adenylyltransferase, EC 2.7.7.2
   ATP + FMN C17H19N4O9P + H+ -> FAD + Diphosphate  (default)
   Genes: I6I11_03985

355. FMN reductase, EC 1.5.1.-, 1.5.1.36, 1.5.1.39, 1.5.1.41, 1.5.1.42
   FMN C17H19N4O9P + NADH -> Reduced FMN + NAD+ + H+  (default)
   Genes: I6I11_09680 or I6I11_03120

356. FMN reductase, EC 1.5.1.-, 1.5.1.38, 1.5.1.39
   FMN C17H19N4O9P + NADPH -> Reduced FMN + NADP+ + H+  (default)
   Genes: I6I11_09680

357. Glutathione hydralase (periplasmic), EC 3.4.19.13
   Reduced glutathione + H2O -> Cys Gly + L-Glutamate  (default)

358. GTP cyclohydrolase II (25drapp), EC 3.5.4.25
   GTP + 3 H2O -> 2,5-Diamino-6-(ribosylamino)-4-(3H)-pyrimidinone 5'-phosphate + Formate + 2 H+ + Diphosphate  (default)
   Genes: I6I11_02155

359. Diaminohydroxyphosphoribosylaminopryrimidine deaminase (25drapp), EC 3.5.4.26
   2,5-Diamino-6-(ribosylamino)-4-(3H)-pyrimidinone 5'-phosphate + H2O + H+ -> 5-Amino-6-(5'-phosphoribosylamino)uracil + Ammonium  (default)
   Genes: I6I11_02145 or I6I11_03320

360. 5-amino-6-(5-phosphoribosylamino)uracil reductase, EC 1.1.1.193
   5-Amino-6-(5'-phosphoribosylamino)uracil + H+ + NADPH -> 5-Amino-6-(5'-phosphoribitylamino)uracil + NADP+  (default)
   Genes: I6I11_02145 or I6I11_03320

361. Pyrimidine phosphatase, EC 3.1.3.-, 3.1.3.104
   5-Amino-6-(5'-phosphoribitylamino)uracil + H2O -> 4-(1-D-Ribitylamino)-5-aminouracil + Phosphate  (default)
   Genes: I6I11_00285

362. GTP diphosphokinase, EC 2.7.6.5
   ATP + GTP -> AMP + Guanosine 3'-diphosphate 5'-triphosphate  (default)
   Genes: I6I11_03175

363. HCO3 equilibration reaction, EC 4.2.1.1
   CO2 + H2O <-> H+ + Bicarbonate  (default)
   Genes: I6I11_06925 (can also be spontaneous)

364. Histidase r, EC 4.3.1.3
   L-Histidine -> Ammonium + Urocanate  (default)
   Genes: I6I11_01185

365. Urocanase, EC 4.2.1.49
   H2O + Urocanate -> 4-Imidazolone-5-propanoate  (default)
   Genes: I6I11_01195

366. Imidazolonepropionase, EC 3.5.2.7
   4-Imidazolone-5-propanoate + H2O -> N-Formimidoyl-L-glutamate  (default)
   Genes: I6I11_01200

367. Formimidoylglutamase, EC 3.5.3.8
   N-Formimidoyl-L-glutamate + H2O -> Formamide + L-Glutamate  (default)
   Genes: I6I11_01175

368. FORAMD, EC 3.5.1.49
   Formamide + H2O -> Formate + Ammonium  (default)

369. 4-hydroxy-2-oxopentanoate aldolase, EC 4.1.2.n4, 4.1.3.39
   4-Hydroxy-2-oxopentanoate -> Acetaldehyde + Pyruvate  (default)

370. Trans-4-Hydroxy-L-proline:NAD+ 5-oxidoreductase Arginine and proline metabolism EC:1.5.1.2, EC 1.5.1.12
   Trans 4 Hydroxy L proline + NAD+ <-> L 1 Pyrroline 3 hydroxy 5 carboxylate + 2 H+ + NADH  (default)
   Genes: I6I11_07395

371. L-1-pyrroline-3-hydroxy-5-carboxylate dehydrogenase, EC 1.2.1.88, 1.5.1.12
   L 1 Pyrroline 3 hydroxy 5 carboxylate + 2 H2O + NAD+ -> L erythro 4 Hydroxyglutamate + H+ + NADH  (default)
   Genes: I6I11_07395

372. 4HGLSD, EC 1.2.1.88
   L 4 Hydroxyglutamate semialdehyde + H2O + NAD+ <-> L erythro 4 Hydroxyglutamate + 2 H+ + NADH  (default)
   Genes: I6I11_07395

373. PHCHGS
   L 1 Pyrroline 3 hydroxy 5 carboxylate + H2O + H+ <-> L 4 Hydroxyglutamate semialdehyde  (default)

374. Hydroxypyruvate reductase (NADH), EC 1.1.1.26, 1.1.1.29, 1.1.1.81
   H+ + Hydroxypyruvate + NADH -> (R)-Glycerate + NAD+  (default)
   Genes: I6I11_05730

375. Glycerate kinase, EC 2.7.1.31
   ATP + (R)-Glycerate -> 3-Phospho-D-glycerate + ADP + H+  (default)
   Genes: I6I11_03425 or I6I11_04390

376. Phosphoglycerate dehydrogenase, EC 1.1.1.95
   3-Phospho-D-glycerate + NAD+ -> 3-Phosphohydroxypyruvate + H+ + NADH  (default)
   Genes: I6I11_01845

377. Phosphoglycerate mutase, EC 5.4.2.1, 5.4.2.11, 5.4.2.12
   D-Glycerate 2-phosphate <-> 3-Phospho-D-glycerate  (default)
   Genes: I6I11_08195 or I6I11_10870 or I6I11_11015 or I6I11_05690

378. Glycerate kinase, EC 2.7.1.165, 2.7.1.31
   ATP + (R)-Glycerate -> D-Glycerate 2-phosphate + ADP + H+  (default)
   Genes: I6I11_03425 or I6I11_04390

379. Hydroxypyruvate reductase (NADPH), EC 1.1.1.79, 1.1.1.81
   H+ + Hydroxypyruvate + NADPH -> (R)-Glycerate + NADP+  (default)
   Genes: I6I11_05730

380. Homoserine dehydrogenase (NADPH), EC 1.1.1.3
   L-Homoserine + NADP+ <-> L-Aspartate 4-semialdehyde + H+ + NADPH  (default)
   Genes: I6I11_01310

381. Homoserine kinase, EC 2.7.1.39
   ATP + L-Homoserine -> ADP + H+ + O-Phospho-L-homoserine  (default)
   Genes: I6I11_01315

382. Threonine synthase, EC 4.2.3.1
   H2O + O-Phospho-L-homoserine -> Phosphate + L-Threonine  (default)
   Genes: I6I11_05000

383. L threonine kinase, EC 2.7.1.177
   ATP + L-Threonine -> ADP + H+ + L-Threonine O-3-phosphate  (default)
   Genes: I6I11_09350

384. Threonine aldolase, EC 4.1.2.48, 4.1.2.5
   L-Threonine -> Acetaldehyde + Glycine  (default)
   Genes: I6I11_11890

385. L-threonine dehydrogenase, EC 1.1.1.103
   NAD+ + L-Threonine -> L-2-Amino-3-oxobutanoate + H+ + NADH  (default)
   Genes: I6I11_10510

386. L-threonine deaminase, EC 4.3.1.19
   L-Threonine -> 2-Oxobutanoate + Ammonium  (default)
   Genes: I6I11_03680 or I6I11_04540

387. 2-Oxobutanoate formate lyase, EC 2.3.1.54
   2-Oxobutanoate + CoA -> Formate + Propanoyl-CoA  (default)
   Genes: I6I11_06285 or (I6I11_06275 and I6I11_06285)

388. Inosine hydrolase, EC 3.2.2.1, 3.2.2.2, 3.2.2.8
   H2O + Inosine -> Hypoxanthine + D-Ribose  (default)
   Genes: I6I11_02305 or I6I11_03450

389. Hypoxanthine dehydrogenase, EC 1.17.1.4
   H2O + Hypoxanthine + NAD+ -> H+ + NADH + Xanthine  (default)

390. Xanthine phosphoribosyltransferase, EC 2.4.2.22, 2.4.2.8
   5-Phospho-alpha-D-ribose 1-diphosphate + Xanthine -> Diphosphate + Xanthosine 5'-phosphate  (default)
   Genes: I6I11_07025 or I6I11_09600

391. Hypoxanthine phosphoribosyltransferase (Hypoxanthine), EC 2.4.2.8
   Hypoxanthine + 5-Phospho-alpha-D-ribose 1-diphosphate -> IMP + Diphosphate  (default)
   Genes: I6I11_07025 or I6I11_09600

392. IMP dehydrogenase, EC 1.1.1.205
   H2O + IMP + NAD+ -> H+ + NADH + Xanthosine 5'-phosphate  (default)
   Genes: I6I11_01855 or (I6I11_11855 and I6I11_11860)

393. Isopentenyl-diphosphate D-isomerase, EC 5.3.3.2
   Isopentenyl diphosphate <-> Dimethylallyl diphosphate  (default)
   Genes: I6I11_05545

394. Dimethylallyltranstransferase, EC 2.5.1.1
   Dimethylallyl diphosphate + Isopentenyl diphosphate -> Geranyl diphosphate + Diphosphate  (default)
   Genes: I6I11_04735

395. Geranyltranstransferase, EC 2.5.1.10
   Geranyl diphosphate + Isopentenyl diphosphate -> Farnesyl diphosphate + Diphosphate  (default)
   Genes: I6I11_00650

396. Farnesyltranstransferase, EC 2.5.1.29
   Farnesyl diphosphate + Isopentenyl diphosphate -> Geranylgeranyl diphosphate + Diphosphate  (default)
   Genes: I6I11_04735

397. 3-isopropylmalate dehydrogenase, EC 1.1.1.85
   3-Carboxy-2-hydroxy-4-methylpentanoate + NAD+ -> 3-Carboxy-4-methyl-2-oxopentanoate + H+ + NADH  (default)
   Genes: I6I11_01850

398. 2-Oxo-4-methyl-3-carboxypentanoate decarboxylation, EC 1.1.1.85
   3-Carboxy-4-methyl-2-oxopentanoate + H+ -> 4-Methyl-2-oxopentanoate + CO2  (default)
   Genes: none (spontaneous)

399. 3-isopropylmalate dehydratase, EC 4.2.1.33
   3-Carboxy-2-hydroxy-4-methylpentanoate <-> 2-Isopropylmaleate + H2O  (default)
   Genes: I6I11_01965 and I6I11_01970

400. Lactaldehyde dehydrogenase, EC 1.2.1.22
   H2O + L-Lactaldehyde + NAD+ -> 2 H+ + L-Lactate + NADH  (default)
   Genes: I6I11_07350

401. Mannose 1 phosphate guanylyltransferase, EC 2.7.7.13
   GTP + H+ + D-Mannose 1-phosphate -> GDP-D-mannose + Diphosphate  (default)
   Genes: I6I11_12920

402. Mannose-1-phosphate guanylyltransferase (GDP), EC 2.7.7.22
   GDP + H+ + D-Mannose 1-phosphate -> GDP-D-mannose + Phosphate  (default)
   Genes: I6I11_12920

403. 3-Methylbutanoyl-CoA:(acceptor) 2,3-oxidoreductase, EC 1.3.8.4, 1.3.8.7, 1.3.99.10
   FAD + Isovaleryl-CoA <-> 3-Methylbut-2-enoyl-CoA + FADH2 + 2 H+  (default)

404. 5-Methylcytosine aminohydrolase, EC 3.5.4.1
   5-Methylcytosine + H2O + H+ -> Ammonium + Thymine  (default)
   Genes: I6I11_09975

405. L-methionine-S-oxide reductase, EC 1.8.4.13, 1.8.4.14
   L Methionine S oxide + Reduced thioredoxin -> H2O + L-Methionine + Oxidized thioredoxin  (default)
   Genes: I6I11_08240 or I6I11_08370 or I6I11_09110 or (I6I11_08240 and I6I11_08370) or (I6I11_08240 and I6I11_09110)

406. L methionine S oxide reductase  trdrd, EC 1.8.4.13, 1.8.4.14
   L Methionine S oxide + Reduced thioredoxin -> H2O + L-Methionine + Oxidized thioredoxin  (default)

407. Myo-inositol 1-phosphatase, EC 3.1.3.25
   H2O + 1D-myo-Inositol 1-phosphate -> Myo-Inositol + Phosphate  (default)
   Genes: I6I11_13500 or I6I11_03385 or I6I11_04445

408. Maltose trehalose isomerase, EC 5.4.99.16
   Trehalose <-> Maltose  (default)
   Genes: I6I11_12400

409. NAD diphosphatase, EC 3.6.1.22, 3.6.1.9
   H2O + NAD+ -> AMP + 2 H+ + NMN  (default)
   Genes: I6I11_13130 or I6I11_01610

410. Nicotinamide-nucleotide adenylyltransferase, EC 2.7.7.1, 2.7.7.18
   ATP + H+ + NMN -> NAD+ + Diphosphate  (default)
   Genes: I6I11_05700

411. Nicotinamide-nucleotide amidase, EC 3.5.1.42
   H2O + NMN -> Ammonium + Nicotinate D-ribonucleotide  (default)
   Genes: I6I11_03900

412. NAD kinase, EC 2.7.1.23
   ATP + NAD+ -> ADP + H+ + NADP+  (default)
   Genes: I6I11_02770

413. NAD nucleosidase, EC 3.2.2.5, 3.2.2.6, 3.5.1.-
   H2O + NAD+ -> ADPribose + H+ + Nicotinamide  (default)

414. Nicotinamidase, EC 3.5.1.19
   H2O + Nicotinamide -> Nicotinate + Ammonium  (default)
   Genes: I6I11_06190

415. Nucleotide phosphatase, EC 2.4.2.1
   H+ + Nicotinate + Alpha-D-Ribose 1-phosphate -> Nicotinate D-ribonucleoside + Phosphate  (default)

416. Nucleoside-diphosphate kinase (ATP:GDP), EC 2.7.4.6
   ATP + GDP <-> ADP + GTP  (default)
   Genes: I6I11_05815

417. Nucleoside-diphosphate kinase (ATP:UDP), EC 2.7.4.6
   ATP + UDP <-> ADP + UTP  (default)
   Genes: I6I11_05815

418. CTP synthase  NH3, EC 6.3.4.2
   ATP + Ammonium + UTP -> ADP + CTP + 2 H+ + Phosphate  (default)
   Genes: I6I11_04980

419. Nucleoside triphosphate pyrophosphorylase (utp), EC 3.6.1.8, 3.6.1.9
   H2O + UTP -> H+ + Diphosphate + UMP  (default)
   Genes: I6I11_12355 or I6I11_00560

420. Ribonucleoside triphosphate reductase  UTP, EC 1.17.4.2
   Reduced thioredoxin + UTP -> DUTP + H2O + Oxidized thioredoxin  (default)
   Genes: I6I11_11380 or I6I11_06395

421. 5'-nucleotidase (CMP), EC 3.1.3.5, 3.1.3.91
   CMP + H2O -> Cytidine + Phosphate  (default)
   Genes: I6I11_05130

422. Cytidine deaminase, EC 3.5.4.5
   Cytidine + H2O + H+ -> Ammonium + Uridine  (default)
   Genes: I6I11_01745

423. Cytidine hydrolase, EC 3.2.2.3, 3.2.2.8
   Cytidine + H2O -> Cytosine + D-Ribose  (default)
   Genes: I6I11_03450

424. Cytosine deaminase, EC 3.5.4.1
   Cytosine + H2O + H+ -> Ammonium + Uracil  (default)
   Genes: I6I11_09975

425. 5'-nucleotidase (AMP), EC 3.1.3.5
   AMP + H2O -> Adenosine + Phosphate  (default)
   Genes: I6I11_05130

426. Nucleoside-triphosphatase (ATP), EC 3.6.1.15, 3.6.1.3, 3.6.1.5, 3.6.1.8, 3.6.3.1, 3.6.3.10, 3.6.3.11, 3.6.3.12, 3.6.3.14, 3.6.3.15, 3.6.3.16, 3.6.3.17, 3.6.3.18, 3.6.3.19, 3.6.3.2, 3.6.3.20, 3.6.3.21, 3.6.3.22, 3.6.3.23, 3.6.3.24, 3.6.3.25, 3.6.3.26, 3.6.3.27, 3.6.3.28, 3.6.3.29, 3.6.3.3, 3.6.3.30, 3.6.3.31, 3.6.3.32, 3.6.3.33, 3.6.3.34, 3.6.3.35, 3.6.3.36, 3.6.3.37, 3.6.3.38, 3.6.3.39, 3.6.3.4, 3.6.3.40, 3.6.3.41, 3.6.3.42, 3.6.3.43, 3.6.3.44, 3.6.3.46, 3.6.3.47, 3.6.3.48, 3.6.3.49, 3.6.3.5, 3.6.3.50, 3.6.3.51, 3.6.3.52, 3.6.3.53, 3.6.3.54, 3.6.3.6, 3.6.3.7, 3.6.3.8, 3.6.3.9, 3.6.4.1, 3.6.4.10, 3.6.4.11, 3.6.4.12, 3.6.4.13, 3.6.4.2, 3.6.4.3, 3.6.4.4, 3.6.4.5, 3.6.4.6, 3.6.4.7, 3.6.4.8, 3.6.4.9
   ATP + H2O -> ADP + H+ + Phosphate  (default)
   Genes: I6I11_07370 or I6I11_13050

427. Nucleoside-triphosphatase (ITP), EC 3.6.1.-, 3.6.1.5
   H2O + ITP -> H+ + IDP + Phosphate  (default)
   Genes: I6I11_13050

428. Nucleoside-triphosphatase (GTP), EC 3.6.1.15, 3.6.1.5, 3.6.5.1, 3.6.5.2, 3.6.5.3, 3.6.5.4, 3.6.5.5, 3.6.5.6
   GTP + H2O -> GDP + H+ + Phosphate  (default)
   Genes: I6I11_11395 or I6I11_13050 or I6I11_00785 or I6I11_00830 or I6I11_00910 or I6I11_03790 or (I6I11_11400 and I6I11_00415)

429. Nucleoside triphosphate pyrophosphorylase (xtp), EC 3.6.1.-, 3.6.1.66
   H2O + XTP -> H+ + Diphosphate + Xanthosine 5'-phosphate  (default)
   Genes: I6I11_06310

430. Nucleoside triphosphate pyrophosphorylase (gtp), EC 3.6.1.-, 3.6.1.8, 3.6.1.9
   GTP + H2O -> GMP + H+ + Diphosphate  (default)
   Genes: I6I11_00560

431. Nucleoside triphosphate pyrophosphorylase (atp), EC 3.6.1.8, 3.6.1.9
   ATP + H2O -> AMP + H+ + Diphosphate  (default)
   Genes: I6I11_00560

432. Nucleoside triphosphate pyrophosphorylase (itp), EC 3.6.1.-, 3.6.1.8, 3.6.1.9
   H2O + ITP -> H+ + IMP + Diphosphate  (default)
   Genes: I6I11_06310

433. 2-oxo-hept-3-ene-1,7-dioate hydratase, EC 4.2.1.-
   2-Oxohept-3-ene-1,7-dioate + H2O -> 2,4-Dihydroxyhept-2-enedioate  (default)
   Genes: I6I11_08950

434. 2,4-dihydroxyhept-2-ene-1,7-dioic acid aldolase, EC 4.1.2.52
   2,4-Dihydroxyhept-2-enedioate -> Pyruvate + Succinic semialdehyde  (default)
   Genes: I6I11_08945

435. Orotidine-5'-phosphate decarboxylase, EC 4.1.1.23
   H+ + Orotidine 5'-phosphate -> CO2 + UMP  (default)
   Genes: I6I11_02090

436. Orotate phosphoribosyltransferase, EC 2.4.2.10
   Orotidine 5'-phosphate + Diphosphate <-> Orotate + 5-Phospho-alpha-D-ribose 1-diphosphate  (default)
   Genes: I6I11_07285

437. ATP phosphoribosyltransferase, EC 2.4.2.17
   ATP + 5-Phospho-alpha-D-ribose 1-diphosphate + 6 H+ -> Diphosphate + 1-(5-Phosphoribosyl)-ATP  (default)
   Genes: I6I11_02445

438. Phosphoribosyl-ATP pyrophosphatase, EC 3.6.1.31
   H2O + 1-(5-Phosphoribosyl)-ATP -> 7 H+ + Diphosphate + 1-(5-Phosphoribosyl)-AMP  (default)
   Genes: I6I11_02440

439. Phosphoribosyl-AMP cyclohydrolase, EC 3.5.4.19
   H2O + 1-(5-Phosphoribosyl)-AMP -> 1-(5-Phosphoribosyl)-5-[(5-phosphoribosylamino)methylideneamino]imidazole-4-carboxamide  (default)
   Genes: I6I11_04435

440. 1-(5-phosphoribosyl)-5-[(5-phosphoribosylamino)methylideneamino)imidazole-4-carboxamide isomerase, EC 5.3.1.16
   1-(5-Phosphoribosyl)-5-[(5-phosphoribosylamino)methylideneamino]imidazole-4-carboxamide <-> 5-[(5-phospho-1-deoxyribulos-1-ylamino)methylideneamino]-1-(5-phosphoribosyl)imidazole-4-carboxamide  (default)
   Genes: I6I11_04450

441. Protocatechuate 3 4 dioxygenase, EC 1.13.11.3
   3,4-Dihydroxybenzoate + O2 -> Cis,cis-Butadiene-1,2,4-tricarboxylate + 2 H+  (default)

442. 3 carboxy cis cis muconate cycloisomerase, EC 5.5.1.2
   Cis,cis-Butadiene-1,2,4-tricarboxylate + H+ -> 4-Carboxymuconolactone  (default)

443. 4-CARBOXYMUCONOLACTONE-DECARBOXYLASE-RXN, EC 4.1.1.44
   4-Carboxymuconolactone + H+ -> 5-Oxo-4,5-dihydrofuran-2-acetate + CO2  (default)

444. 3-oxoadipate enol-lactone hydrolase, EC 3.1.1.24
   5-Oxo-4,5-dihydrofuran-2-acetate + H2O -> 3-Oxoadipate + H+  (default)

445. Phosphoglucosamine mutase, EC 5.4.2.10
   D-Glucosamine 1-phosphate <-> D-Glucosamine 6-phosphate  (default)
   Genes: I6I11_11745

446. 6-phosphogluconolactonase, EC 3.1.1.31
   6-phospho-D-glucono-1,5-lactone + H2O -> 6-Phospho-D-gluconate + H+  (default)
   Genes: I6I11_02210

447. Phosphoglycolate phosphatase, EC 3.1.3.18
   2-Phosphoglycolate + H2O -> Glycolate + Phosphate  (default)
   Genes: I6I11_05100

448. L-Phenylalanine carboxy-lyase, EC 4.1.1.28, 4.1.1.53
   H+ + L-Phenylalanine -> CO2 + Phenethylamine  (default)

449. Phosphomannomutase, EC 5.4.2.8
   D-Mannose 1-phosphate <-> D-Mannose 6-phosphate  (default)
   Genes: I6I11_12940 or I6I11_05160

450. Guanosine-3',5'-bis(diphosphate) 3'-diphosphatase, EC 3.1.7.2
   H2O + Guanosine 3',5'-bis(diphosphate) -> GDP + Diphosphate + H+  (default)
   Genes: I6I11_01955

451. Pyridoxal 5-phosphate phosphatase, EC 3.1.3.74
   H2O + Pyridoxal 5'-phosphate -> Phosphate + Pyridoxal  (default)
   Genes: I6I11_05130

452. Pyridoxine:NADP+ 4-oxidoreductase, EC 1.1.1.65
   H+ + NADPH + Pyridoxal -> NADP+ + Pyridoxine  (default)
   Genes: I6I11_10625

453. Pyridoxine kinase, EC 2.7.1.35
   ATP + Pyridoxine -> ADP + H+ + Pyridoxine 5'-phosphate  (default)
   Genes: I6I11_05415

454. Ribonucleoside-diphosphate reductase (ADP), EC 1.17.4.1
   ADP + Reduced thioredoxin -> DADP + H2O + Oxidized thioredoxin  (default)
   Genes: I6I11_08370 or I6I11_09110 or I6I11_05910 or I6I11_05920 or I6I11_06395 or (I6I11_05920 and I6I11_06390) or (I6I11_06380 and I6I11_06390)

455. Ribonucleoside-diphosphate reductase (GDP), EC 1.17.4.1
   GDP + Reduced thioredoxin -> DGDP + H2O + Oxidized thioredoxin  (default)
   Genes: I6I11_08370 or I6I11_09110 or I6I11_05910 or I6I11_06395 or (I6I11_05920 and I6I11_06390) or (I6I11_06380 and I6I11_06390)

456. Deoxyguanylate kinase (dGMP:ATP), EC 2.7.4.12, 2.7.4.13, 2.7.4.8
   ATP + DGMP <-> ADP + DGDP  (default)
   Genes: I6I11_02100

457. Nucleoside-diphosphate kinase (ATP:dGDP), EC 2.7.4.6
   ATP + DGDP <-> ADP + DGTP  (default)
   Genes: I6I11_05815

458. Nucleoside triphosphate pyrophosphorylase (dgtp), EC 3.6.1.-, 3.6.1.19, 3.6.1.9
   DGTP + H2O -> DGMP + H+ + Diphosphate  (default)
   Genes: I6I11_00560

459. Nucleoside triphosphate tripolyhydrolase, EC 3.1.5.1
   DGTP + H2O -> Deoxyguanosine + Inorganic triphosphate  (default)
   Genes: I6I11_05355

460. Ribonucleoside-diphosphate reductase (UDP), EC 1.17.4.1
   Reduced thioredoxin + UDP -> DUDP + H2O + Oxidized thioredoxin  (default)
   Genes: I6I11_08370 or I6I11_09110 or I6I11_05910 or I6I11_05920 or I6I11_06395 or (I6I11_05920 and I6I11_06390) or (I6I11_06380 and I6I11_06390)

461. Ribonucleoside triphosphate reductase  ATP, EC 1.17.4.2
   ATP + Reduced thioredoxin -> DATP + H2O + Oxidized thioredoxin  (default)
   Genes: I6I11_11380 or I6I11_06395

462. Ribonucleoside triphosphate reductase  GTP, EC 1.17.4.2
   GTP + Reduced thioredoxin -> DGTP + H2O + Oxidized thioredoxin  (default)
   Genes: I6I11_11380 or I6I11_06395

463. Sulfate adenylyltransferase, EC 2.7.7.4
   ATP + H+ + Sulfate -> Adenosine 5'-phosphosulfate + Diphosphate  (default)
   Genes: I6I11_07420 and I6I11_07425

464. Adenylyl-sulfate kinase, EC 2.7.1.25
   Adenosine 5'-phosphosulfate + ATP -> ADP + H+ + 3'-Phosphoadenylyl sulfate  (default)
   Genes: I6I11_07420

465. 3'-Phospho-5'-adenylyl sulfate 3'-phosphohydrolase, EC 3.1.3.7
   H2O + 3'-Phosphoadenylyl sulfate -> Adenosine 5'-phosphosulfate + Phosphate  (default)
   Genes: I6I11_13500

466. Phosphoadenylyl-sulfate reductase (thioredoxin), EC 1.8.4.8
   3'-Phosphoadenylyl sulfate + Reduced thioredoxin -> 2 H+ + Adenosine 3',5'-bisphosphate + Sulfite + Oxidized thioredoxin  (default)
   Genes: I6I11_07430 or I6I11_08370 or I6I11_09110

467. D sorbitol dehydrogenase  D fructose producing, EC 1.1.1.14, 1.1.1.15
   NAD+ + D-Sorbitol -> D-Fructose + H+ + NADH  (default)
   Genes: I6I11_04600

468. Hexokinase (D-fructose:ATP), EC 2.7.1.1, 2.7.1.4
   ATP + D-Fructose -> ADP + D-Fructose 6-phosphate + H+  (default)
   Genes: I6I11_11460

469. Succinyl-diaminopimelate desuccinylase, EC 3.5.1.18
   H2O + N-Succinyl-LL-2,6-diaminoheptanedioate -> LL-2,6-Diaminoheptanedioate + Succinate  (default)
   Genes: I6I11_09530 or I6I11_13285 or I6I11_01010

470. Diaminopimelate epimerase, EC 5.1.1.7
   LL-2,6-Diaminoheptanedioate <-> Meso-2,6-Diaminoheptanedioate  (default)
   Genes: I6I11_03805

471. Diaminopimelate decarboxylase, EC 4.1.1.20
   Meso-2,6-Diaminoheptanedioate + H+ -> CO2 + L-Lysine  (default)
   Genes: I6I11_01305

472. Lysine decarboxylase, EC 4.1.1.18
   H+ + L-Lysine -> 1,5-Diaminopentane + CO2  (default)
   Genes: I6I11_01015

473. O succinylhomoserine lyase  elimination   reversible, EC 2.5.1.48, 4.2.99.9
   H2O + O-Succinyl-L-homoserine -> 2-Oxobutanoate + H+ + Ammonium + Succinate  (default)
   Genes: I6I11_06075

474. Sucrose hydrolyzing enzyme, EC 2.4.1.10, 2.4.1.4, 2.4.1.9, 3.2.1.10, 3.2.1.20, 3.2.1.26, 3.2.1.48
   H2O + Sucrose -> D-Fructose + D-Glucose  (default)
   Genes: I6I11_11455

475. 5,6,7,8-Tetrahydrofolate:NAD+ oxidoreductase, EC 1.5.1.3
   Folate + 2 H+ + 2 NADH -> 2 NAD+ + 5,6,7,8-Tetrahydrofolate  (default)

476. Thiamine-phosphate diphosphorylase, EC 2.5.1.3
   2-Methyl-4-amino-5-hydroxymethylpyrimidine diphosphate + 4-Methyl-5-(2-phosphoethyl)-thiazole -> Diphosphate + Thiamin monophosphate  (default)
   Genes: I6I11_04215

477. Thiamine-phosphate kinase, EC 2.7.4.16
   ATP + Thiamin monophosphate -> ADP + Thiamine diphosphate  (default)
   Genes: I6I11_02000

478. Thiamin pyrophosphatase, EC 3.6.1.-, 3.6.1.15
   H2O + Thiamine diphosphate -> H+ + Phosphate + Thiamin monophosphate  (default)
   Genes: I6I11_09075 or I6I11_06310

479. UDP-N-acetyl-D-glucosamine 2-epimerase (Hydrolysis), EC 3.2.1.183, 5.1.3.14, 5.1.3.7
   H2O + UDP-N-acetyl-D-glucosamine <-> N-Acetyl-D-mannosamine + H+ + UDP  (default)
   Genes: I6I11_05305

480. UDP-N-acetylglucosamine-N-acetylmuramyl-(pentapeptide)pyrophosphoryl-undecaprenol N-acetylglucosamine transferase, EC 2.4.1.227
   Undecaprenyl-diphospho-N-acetylmuramoyl-L-alanyl-gamma-D-glutamyl-L-lysyl-D-alanyl-D-alanine + UDP-N-acetyl-D-glucosamine -> H+ + Undecaprenyl-diphospho-N-acetylmuramoyl-(N-acetylglucosamine)-L-alanyl-gamma-D-glutamyl-L-lysyl-D-alanyl-D-alanine + UDP  (default)
   Genes: I6I11_04670

481. UDP-N-acetylglucosamine-N-acetylmuramyl-(pentapeptide)pyrophosphoryl-undecaprenol N-acetylglucosamine transferase, EC 2.4.1.227
   UDP-N-acetyl-D-glucosamine + Undecaprenyl-diphospho-N-acetylmuramoyl-L-alanyl-D-glutamyl-meso-2,6-diaminopimeloyl-D-alanyl-D-alanine -> H+ + Undecaprenyl-diphospho-N-acetylmuramoyl-(N-acetylglucosamine)-L-ala-D-glu-meso-2,6-diaminopimeloyl-D-ala-D-ala + UDP  (default)
   Genes: I6I11_04670

482. Xanthosine hydrolase, EC 3.2.2.1
   H2O + Xanthosine -> D-Ribose + Xanthine  (default)
   Genes: I6I11_03450

483. ATP maintenance requirement, EC 3.6.1.15, 3.6.1.3, 3.6.1.5, 3.6.1.8, 3.6.3.1, 3.6.3.10, 3.6.3.11, 3.6.3.12, 3.6.3.14, 3.6.3.15, 3.6.3.16, 3.6.3.17, 3.6.3.18, 3.6.3.19, 3.6.3.2, 3.6.3.20, 3.6.3.21, 3.6.3.22, 3.6.3.23, 3.6.3.24, 3.6.3.25, 3.6.3.26, 3.6.3.27, 3.6.3.28, 3.6.3.29, 3.6.3.3, 3.6.3.30, 3.6.3.31, 3.6.3.32, 3.6.3.33, 3.6.3.34, 3.6.3.35, 3.6.3.36, 3.6.3.37, 3.6.3.38, 3.6.3.39, 3.6.3.4, 3.6.3.40, 3.6.3.41, 3.6.3.42, 3.6.3.43, 3.6.3.44, 3.6.3.46, 3.6.3.47, 3.6.3.48, 3.6.3.49, 3.6.3.5, 3.6.3.50, 3.6.3.51, 3.6.3.52, 3.6.3.53, 3.6.3.54, 3.6.3.6, 3.6.3.7, 3.6.3.8, 3.6.3.9, 3.6.4.1, 3.6.4.10, 3.6.4.11, 3.6.4.12, 3.6.4.13, 3.6.4.2, 3.6.4.3, 3.6.4.4, 3.6.4.5, 3.6.4.6, 3.6.4.7, 3.6.4.8, 3.6.4.9
   ATP + H2O -> ADP + H+ + Phosphate  (default)

484. 3-hydroxyacyl-CoA dehydratase (3-hydroxyhexanoyl-CoA), EC 4.2.1.17, 4.2.1.74
   (S)-3-Hydroxyhexanoyl-CoA <-> H2O + Trans-Hex-2-enoyl-CoA  (default)
   Genes: I6I11_08685 or I6I11_08695 or I6I11_00350

485. 3-hydroxyacyl-CoA dehydratase (3-hydroxyoctanoyl-CoA), EC 4.2.1.17, 4.2.1.74
   (S)-3-Hydroxyoctanoyl-CoA <-> H2O + Trans-Oct-2-enoyl-CoA  (default)
   Genes: I6I11_08685 or I6I11_08695 or I6I11_00350

486. 3-hydroxyacyl-CoA dehydratase (3-hydroxydecanoyl-CoA), EC 4.2.1.17, 4.2.1.74
   (S)-3-Hydroxydecanoyl-CoA <-> Trans-Dec-2-enoyl-CoA + H2O  (default)
   Genes: I6I11_08685 or I6I11_08695 or I6I11_00350

487. 3-hydroxyacyl-CoA dehydratase (3-hydroxydodecanoyl-CoA), EC 4.2.1.17, 4.2.1.74
   (S)-3-Hydroxydodecanoyl-CoA <-> Trans-Dodec-2-enoyl-CoA + H2O  (default)
   Genes: I6I11_08685 or I6I11_08695 or I6I11_00350

488. 3-hydroxyacyl-CoA dehydratase (3-hydroxytetradecanoyl-CoA), EC 4.2.1.17, 4.2.1.74
   (S)-3-Hydroxytetradecanoyl-CoA <-> H2O + Trans-Tetradec-2-enoyl-CoA  (default)
   Genes: I6I11_08685 or I6I11_08695 or I6I11_00350

489. 3-hydroxyacyl-CoA dehydratase (3-hydroxyhexadecanoyl-CoA), EC 4.2.1.17, 4.2.1.74
   (S)-3-Hydroxyhexadecanoyl-CoA <-> H2O + Trans-Hexadec-2-enoyl-CoA  (default)
   Genes: I6I11_08685 or I6I11_08695 or I6I11_00350

490. Fatty-acid-CoA thioesterase (hexadecanoate), EC 3.1.2.2, 3.1.2.22
   H2O + Palmitoyl-CoA (n-C16:0CoA) -> CoA + H+ + Hexadecanoate (n-C16:0)  (default)
   Genes: I6I11_03225 or I6I11_06695

491. Fatty acid  CoA ligase  hexadecanoate, EC 6.2.1.3
   ATP + CoA + Hexadecanoate (n-C16:0) -> AMP + Palmitoyl-CoA (n-C16:0CoA) + Diphosphate  (default)
   Genes: I6I11_10835

492. Glycerol-3-phosphatase, EC 3.1.3.2, 3.1.3.21
   Glycerol 3-phosphate + H2O -> Glycerol + Phosphate  (default)
   Genes: I6I11_02780 or I6I11_05130

493. Glycerol kinase, EC 2.7.1.30
   ATP + Glycerol -> ADP + Glycerol 3-phosphate + H+  (default)
   Genes: I6I11_08155

494. 3-hydroxyacyl-CoA dehydrogenase (3-oxohexanoyl-CoA), EC 1.1.1.211, 1.1.1.35
   3-Oxohexanoyl-CoA + H+ + NADH <-> (S)-3-Hydroxyhexanoyl-CoA + NAD+  (default)
   Genes: I6I11_08700 or I6I11_12560

495. 3-hydroxyacyl-CoA dehydrogenase (3-oxohexanoyl-CoA), EC 1.1.1.211, 1.1.1.35
   (S)-3-Hydroxyhexanoyl-CoA + NAD+ -> 3-Oxohexanoyl-CoA + H+ + NADH  (default)
   Genes: I6I11_00375

496. 3-hydroxyacyl-CoA dehydrogenase (3-oxooctanoyl-CoA), EC 1.1.1.211, 1.1.1.35
   3-Oxooctanoyl-CoA + H+ + NADH <-> (S)-3-Hydroxyoctanoyl-CoA + NAD+  (default)
   Genes: I6I11_08700 or I6I11_12560

497. 3-hydroxyacyl-CoA dehydrogenase (3-oxooctanoyl-CoA), EC 1.1.1.211, 1.1.1.35
   (S)-3-Hydroxyoctanoyl-CoA + NAD+ -> 3-Oxooctanoyl-CoA + H+ + NADH  (default)
   Genes: I6I11_00375

498. 3-hydroxyacyl-CoA dehydrogenase (3-oxodecanoyl-CoA), EC 1.1.1.211, 1.1.1.35
   3-Oxodecanoyl-CoA + H+ + NADH <-> (S)-3-Hydroxydecanoyl-CoA + NAD+  (default)
   Genes: I6I11_08700 or I6I11_12560

499. 3-hydroxyacyl-CoA dehydrogenase (3-oxodecanoyl-CoA), EC 1.1.1.211, 1.1.1.35
   (S)-3-Hydroxydecanoyl-CoA + NAD+ -> 3-Oxodecanoyl-CoA + H+ + NADH  (default)
   Genes: I6I11_00375

500. 3-hydroxyacyl-CoA dehydrogenase (3-oxododecanoyl-CoA), EC 1.1.1.211, 1.1.1.35
   3-Oxododecanoyl-CoA + H+ + NADH <-> (S)-3-Hydroxydodecanoyl-CoA + NAD+  (default)
   Genes: I6I11_08700 or I6I11_12560

501. 3-hydroxyacyl-CoA dehydrogenase (3-oxododecanoyl-CoA), EC 1.1.1.211, 1.1.1.35
   (S)-3-Hydroxydodecanoyl-CoA + NAD+ -> 3-Oxododecanoyl-CoA + H+ + NADH  (default)
   Genes: I6I11_00375

502. 3-hydroxyacyl-CoA dehydrogenase (3-oxotetradecanoyl-CoA), EC 1.1.1.211, 1.1.1.35
   3-Oxotetradecanoyl-CoA + H+ + NADH <-> (S)-3-Hydroxytetradecanoyl-CoA + NAD+  (default)
   Genes: I6I11_08700 or I6I11_12560

503. 3-hydroxyacyl-CoA dehydrogenase (3-oxotetradecanoyl-CoA), EC 1.1.1.211, 1.1.1.35
   (S)-3-Hydroxytetradecanoyl-CoA + NAD+ -> 3-Oxotetradecanoyl-CoA + H+ + NADH  (default)
   Genes: I6I11_00375

504. 3-hydroxyacyl-CoA dehydrogenase (3-oxohexadecanoyl-CoA), EC 1.1.1.211, 1.1.1.35
   3-Oxohexadecanoyl-CoA + H+ + NADH <-> (S)-3-Hydroxyhexadecanoyl-CoA + NAD+  (default)
   Genes: I6I11_08700 or I6I11_12560

505. 3-hydroxyacyl-CoA dehydrogenase (3-oxohexadecanoyl-CoA), EC 1.1.1.211, 1.1.1.35
   (S)-3-Hydroxyhexadecanoyl-CoA + NAD+ -> 3-Oxohexadecanoyl-CoA + H+ + NADH  (default)
   Genes: I6I11_00375

506. Hypothetical enyme, EC 3.1.3.74
   H2O + Pyridoxamine 5'-phosphate -> Phosphate + Pyridoxamine  (default)

507. Pyridoxamine kinase, EC 2.7.1.35
   ATP + Pyridoxamine -> ADP + H+ + Pyridoxamine 5'-phosphate  (default)
   Genes: I6I11_05415

Subsystem: Metabolic pathways